# ramA regulon

Organism: Corynebacterium glutamicum ATCC 13032
Source: Abasy Atlas

Activated targets (177):
- cg0819, hypothetical protein: weak evidence
- rsmA (cg1038), dimethyladenosine transferase: weak evidence
- cg0961, hypothetical protein: weak evidence
- whcA (cg0337), regulatory protein (WHIB-related protein): weak evidence
- rpf2 (cg1037), hypothetical protein: strong evidence
- pta (cg3048), phosphotransacetylase: strong evidence
- cg2116, phosphofructokinase: weak evidence
- cg1724, arginine/ornithine transport system ATPase: weak evidence
- acnR (cg1738), TETR family transcriptional regulator: weak evidence
- cg1636, hypothetical protein: weak evidence
- cg2430: weak evidence
- ctaC (cg2409), cytochrome C oxidase chain II: weak evidence
- cg2438: weak evidence
- fumC (cg1145), fumarate hydratase: strong evidence
- cg0448, hypothetical protein: weak evidence
- cg1040, ABC transporter ATPase: weak evidence
- cg1345, nitrate/nitrite transporter: weak evidence
- rpf1 (cg0936), RPF protein precursor: weak evidence
- gluD (cg2139), glutamate permease: weak evidence
- gluB (cg2137), glutamate binding protein: weak evidence
- gluC (cg2138), glutamate permease: weak evidence
- cg0446, succinate dehydrogenase flavoprotein subunit: strong evidence
- cg0447, succinate dehydrogenase/fumarate reductase iron-sulfur subunit: strong evidence
- cg0822: weak evidence
- cg0821, hypothetical protein: weak evidence
- ptsS (cg2925), enzyme II sucrose protein: weak evidence
- cg0905, hypothetical protein: weak evidence
- cg0621, hypothetical protein: weak evidence
- cg0810, hypothetical protein: weak evidence
- cg2830, hypothetical protein: weak evidence
- cg1613, rhodanese-related sulfurtransferase: weak evidence
- cg2237, D-amino acid oxidase flavoprotein oxidoreductase: weak evidence
- cg2236, thiamine-phosphate pyrophosphorylase: weak evidence
- cg2238, thiamine biosynthesis sulfur transfer protein: weak evidence
- cg0756, carbon starvation protein A: weak evidence
- cg0752, or membrane protein: weak evidence
- cg0625, hypothetical protein: weak evidence
- cg2528, type-B carboxylesterase/lipase: weak evidence
- prpC2 (cg0762), citrate synthase: strong evidence
- cg0618, formate dehydrogenase oxidoreductase: weak evidence
- cg0858: weak evidence
- cg0508: weak evidence
- cg0835, ABC-type sugar transport systems, ATPase component: weak evidence
- cg0834, ABC transporter substrate-binding protein: weak evidence
- cg0830, membrane protein: weak evidence
- cg2196, or membrane protein: weak evidence
- cg0832, ABC transporter membrane protein: weak evidence
- cg2199, penicillin-binding protein, D-alanyl-D-alanine carboxypeptidase: weak evidence
- cg0839, hypothetical protein: weak evidence
- birA (cg0814), biotin--protein ligase: weak evidence
- cg2840, butyryl-COA:acetate coenzyme A transferase: weak evidence
- cg3335, malic enzyme: strong evidence
- cg0492: weak evidence
- porC (cg1108), hypothetical protein: weak evidence
- cg1383, ABC-type molybdenum transport system, ATPase component: weak evidence
- ald (cg3096), aldehyde dehydrogenase: strong evidence
- cg0538, hypothetical protein: weak evidence
- cydA (cg1301), cytochrome D ubiquinol oxidase subunit I: weak evidence
- cg0622: weak evidence
- cg0623, cobalt transport system, permease component: weak evidence
- cg0624, oxidoreductase: weak evidence
- cg3022: weak evidence
- ftn (cg2782), ferritin: weak evidence
- nlpC (cg2402), NPL/P60 family protein: weak evidence
- cg0806, hypothetical protein: weak evidence
- cg0809, Maf-like protein: weak evidence
- cg2842, phosphate uptake regulator: weak evidence
- cg2183: weak evidence
- ctaD (cg2780), cytochrome C oxidase polypeptide subunit: weak evidence
- oppA (cg2181), ABC-type peptide transport system, component: weak evidence
- oppB (cg2182), ABC-type peptide transport system, permease component: weak evidence
- oppD (cg2184), peptide ABC transporter ATPase: weak evidence
- hkm (cg0228), sensor histidine kinase of two-component system, fragment: weak evidence
- ramB (cg0444), MerR family transcriptional regulator: strong evidence
- cg3342: weak evidence
- pheA (cg3207), prephenate dehydratase: weak evidence
- catA1 (cg2636), catechol 1,2-dioxygenase: weak evidence
- cg2211, hypothetical protein: weak evidence
- pcaG (cg2630), protocatechuate dioxygenase alpha subunit: weak evidence
- acn (cg1737), aconitate hydratase: strong evidence
- cg1643, 6-phosphogluconate dehydrogenase: strong evidence
- cg1314, proline transport system: weak evidence
- gltA (cg0949), type II citrate synthase: strong evidence
- ispE (cg1039), 4-diphosphocytidyl-2-C-methyl-D-erythritol kinase: weak evidence
- cg2240, thiamine biosynthesis protein ThiF: weak evidence
- glcB (cg2559), malate synthase G: strong evidence
- sugR (cg2115), transcriptional regulators of sugar metabolism, DeoR family: strong evidence
- cg0776, ABC-type cobalamin/Fe3+-siderophores transport system, component: weak evidence
- cg0952, hypothetical protein: strong evidence
- cg0953, Na+/proline symporter: strong evidence
- cg1373, glyoxalase/bleomycin resistance protein/dioxygenase: weak evidence
- cg2952, hypothetical protein: weak evidence
- cg0816, phosphoribosylaminoimidazole carboxylase ATPase subunit: weak evidence
- cg0811, acetyl/propionyl CoA carboxylase subunit beta: weak evidence
- cg2949, hypothetical protein: weak evidence
- cg4005: weak evidence
- ino1 (cg3323), myo-inositol-1-phosphate synthase: weak evidence
- cg1085: weak evidence
- cg0833: weak evidence
- cg0254: weak evidence
- cgtS5 (cg2948), two component sensor kinase: weak evidence
- cg1041, pyridoxal/pyridoxine/pyridoxamine kinase: weak evidence
- dtsR1 (cg0812), acetyl/propionyl-COA carboxylase subunit beta: weak evidence
- cg3195: weak evidence
- cg2477: weak evidence
- cg3212, hypothetical protein: weak evidence
- cg0726, lipoprotein: weak evidence
- cg2470: weak evidence
- cg1069, glyceraldehyde-3-phosphate dehydrogenase: strong evidence
- thiX (cg2561), protein potentially involved into thiamin biosynthesis: weak evidence
- cg1344, nitrate reductase 2, alpha subunit: weak evidence
- cg2080, hypothetical protein: weak evidence
- prpB2 (cg0760), methylisocitric acid lyase: strong evidence
- cg0867, ribosome-associated protein Y (PSrp-1): weak evidence
- gap (cg1791), glyceraldehyde-3-phosphate dehydrogenase: strong evidence
- thiC (cg1476), thiamine biosynthesis protein ThiC: weak evidence
- thiG (cg2239), thiazole synthase: weak evidence
- cmt2 (cg3186), trehalose corynomycolyl transferase: weak evidence
- gntP (cg3216), gluconate permease: weak evidence
- cg0892, hypothetical protein: weak evidence
- cg1906: weak evidence
- cg1907: weak evidence
- cg2071, phage integrase (N-terminal fragment): weak evidence
- cg1905, hypothetical protein: weak evidence
- cg2564: weak evidence
- cg0491: weak evidence
- gluA (cg2136), glutamate uptake system ATP-binding protein: weak evidence
- cg1859, hypothetical protein: weak evidence
- glgC (cg1269), glucose-1-phosphate adenylyltransferase: strong evidence
- cg1595, universal stress protein UspA-like nucleotide-binding protein: weak evidence
- mqo (cg2192), malate:quinone oxidoreductase: strong evidence
- cg0134: weak evidence
- fabG (cg0825), 3-ketoacyl-ACP reductase: weak evidence
- narI (cg1341), respiratory nitrate reductase 2 gamma chain: weak evidence
- narH (cg1343), respiratory nitrate reductase oxidoreduct: weak evidence
- cg2417, short chain dehydrogenase: weak evidence
- sdhC (cg0445), succinate dehydrogenase Cd: strong evidence
- qcrB (cg2403), cytochrome b, membrane protein: weak evidence
- qcrC (cg2405), cytochrome C1: weak evidence
- qcrA (cg2404), Rieske iron-sulfur protein: weak evidence
- prpD2 (cg0759), propionate catabolism protein prpD: strong evidence
- cg2794: weak evidence
- aceA (cg2560), isocitrate lyase: strong evidence
- leuA (cg0303), 2-isopropylmalate synthase: weak evidence
- cg1911, hypothetical protein: weak evidence
- aceF (cg2421), dihydrolipoamide acetyltransferase: strong evidence
- adhA (cg3107), Zn-dependent alcohol dehydrogenase: strong evidence
- cg1612, acetyltransferase: weak evidence
- sucD (cg2836), succinyl-CoA synthetase subunit alpha: strong evidence
- ctaE (cg2406), cytochrome c oxidase subunit 3: weak evidence
- gat (cg1739), glutamine amidotransferase: weak evidence
- ackA (cg3047), acetate kinase: strong evidence
- cg2467: weak evidence
- cg2893, major facilitator superfamily permease: weak evidence
- cg2195: weak evidence
- znR (cg2500), ArsR family transcriptional regulator: weak evidence
- cg2703, sugar permease: weak evidence
- cg0277: weak evidence
- cg2705, maltose-binding protein precursor: weak evidence
- cg2704, ABC-type sugar transport system, permease component: weak evidence
- cg2707, hypothetical protein: weak evidence
- cg1091, hypothetical protein: weak evidence
- cg2708, ABC-type sugar transport system, ATPase component: weak evidence
- cg1342, nitrate reductase delta chain: weak evidence
- ilvB (cg1435), acetolactate synthase 1 catalytic subunit: weak evidence
- cg1514: weak evidence
- cg2197, hypothetical protein: weak evidence
- glpX (cg1157), fructose 1,6-bisphosphatase II: strong evidence
- thtR (cg0803), thiosulfate sulfurtransferase: weak evidence
- cg1268, glycosyl transferase: strong evidence
- cg1726, methylmalonyl-COA mutase small subunit: weak evidence
- cg3149: weak evidence
- sucC (cg2837), succinyl-CoA synthetase subunit beta: strong evidence
- cg1725, methylmalonyl-CoA mutase: weak evidence
- cg1603, hypothetical protein: weak evidence
- glpK (cg3198), glycerol kinase: weak evidence
- cg0205, myo-inositol catabolism protein: weak evidence

Repressed targets (97):
- ldh (cg3219), L-lactate dehydrogenase: strong evidence
- cg1229, ABC-type cobalt transport system, permease component CbiQ: weak evidence
- cg1228, ABC-type cobalt transport system, ATPase component: weak evidence
- atpA (cg1366), ATP synthase F0F1 subunit alpha: weak evidence
- cg0769: weak evidence
- cg0768, ABC-type cobalamin/Fe3+-siderophores transport system, ATPase component: weak evidence
- cg2331: weak evidence
- cg2538, alkanal monooxygenase subunit alpha: weak evidence
- atpD (cg1368), ATP synthase F0F1 subunit beta: weak evidence
- leuD (cg1488), isopropylmalate isomerase small subunit: weak evidence
- cg1147, hypothetical protein: weak evidence
- ptsH (cg2121), hypothetical protein: strong evidence
- ptsM (cg1537), glucose-specific enzyme II BC component of PTS: strong evidence
- cg2835, acetyltransferase: weak evidence
- atpG (cg1367), ATP synthase F0F1 subunit gamma: weak evidence
- atpF (cg1364), ATP synthase F0F1 subunit B: weak evidence
- pfkA (cg1409), 6-phosphofructokinase: strong evidence
- cg1626, hypothetical protein: weak evidence
- cg1628: weak evidence
- cg1230, hypothetical protein: weak evidence
- cg1231, Ca2+/H+ antiporter: weak evidence
- mdh (cg2613), malate dehydrogenase: strong evidence
- cg1291, hypothetical protein: weak evidence
- cg1156, alkanesulfonate monooxygenase: weak evidence
- cg1214, cysteine sulfinate desulfinase/cysteine desulfurase: weak evidence
- cg2612, Rossmann fold nucleotide-binding protein: weak evidence
- cg2127, hypothetical protein: weak evidence
- cg2678, ABC-type dipeptide/oligopeptide/nickel transport systems, component: weak evidence
- cg2846, ABC-type phosphate transport system, component: weak evidence
- pyk (cg2291), pyruvate kinase: strong evidence
- cg2845, ABC-type phosphate transport system, permease component: weak evidence
- cg1227: weak evidence
- cg0237, short chain dehydrogenase: weak evidence
- cg2047, hypothetical protein: weak evidence
- cg0238, L-gulonolactone oxidase: weak evidence
- cg2750, hypothetical protein: weak evidence
- cg0530: weak evidence
- rpoZ (cg1809), DNA-directed RNA polymerase subunit omega: weak evidence
- cysN (cg3114), Sulfate adenyltransferase subunit 1: weak evidence
- cysI (cg3118), sulfite reductase (hemoprotein): weak evidence
- cysJ (cg3119), sulfite reductase (flavoprotein): weak evidence
- cg1708, hypothetical protein: weak evidence
- cysY (cg3113), hypothetical protein: weak evidence
- cg2853, hypothetical protein: weak evidence
- mshC (cg1709), cysteinyl-tRNA synthetase: weak evidence
- ramA (cg2831), LuxR family transcriptional regulator: strong evidence
- cg1312, hypothetical protein: weak evidence
- cg1769, cytochrome oxidase assembly protein: weak evidence
- irp1 (cg0771), DTXR/IRON regulated lipoprotein precursor, secrete: weak evidence
- cg3226, major facilitator superfamily permease: strong evidence
- cg1883, hypothetical protein: weak evidence
- cg1095: weak evidence
- cysZ (cg3112), permease: weak evidence
- pgi (cg1780), glucose-6-phosphate isomerase: strong evidence
- glyA (cg1133), serine hydroxymethyltransferase: weak evidence
- cg2675, ABC transporter ATPase: weak evidence
- cg2677, ABC-type dipeptide/oligopeptide/nickel transport system, permease component: weak evidence
- cg2676, ABC-type dipeptide/oligopeptide/nickel transport systems, permease component: weak evidence
- mraZ (cg2378), cell division protein MraZ: weak evidence
- cg0404, nitroreductase: weak evidence
- cg1778, glucose-6-phosphate 1-dehydrogenase: strong evidence
- cg1096, hypothetical protein: weak evidence
- ahpD (cg2674), alkylhydroperoxidase: weak evidence
- cg1774, transketolase: strong evidence
- phoS (cg2887), two component sensor kinase: weak evidence
- nadA (cg1216), quinolinate synthetase: weak evidence
- cg3299, thioredoxin: weak evidence
- malR (cg3315), MarR family transcriptional regulator: weak evidence
- cg1868, preprotein translocase subunit YajC-like protein: weak evidence
- butA (cg2958), L-2,3-butanediol dehydrogenase/acetoin reductase: weak evidence
- cg3116, phosphoadenosine-phosphosulfate reductase: weak evidence
- cg1884: weak evidence
- cg1662, hypothetical protein: weak evidence
- cg2094: weak evidence
- cg1181: weak evidence
- cg3381, hypothetical protein: weak evidence
- nrtR (cg1218), ADP-ribose pyrophosphatase: weak evidence
- bca (cg2954), carbonic anhydrase: strong evidence
- phoR (cg2888), two component response regulator: weak evidence
- cg2962, hypothetical protein: weak evidence
- cg2651, hypothetical protein: weak evidence
- cg2876, adenylosuccinate lyase: weak evidence
- trpC (cg3362), bifunctional indole-3-glycerol phosphate synthase/phosphoribosylanthranilate isomerase: weak evidence
- trpD (cg3361), anthranilate phosphoribosyltransferase: weak evidence
- cg2833, O-acetylserine (Thiol)-lyase: weak evidence
- opcA (cg1779), hypothetical protein: strong evidence
- purL (cg2862), phosphoribosylformylglycinamidine synthase II: weak evidence
- cg1182, hypothetical protein: weak evidence
- cg1776, transaldolase: strong evidence
- msrA (cg3236), methionine sulfoxide reductase A: weak evidence
- cg3227, L-lactate dehydrogenase: strong evidence
- cg0770: weak evidence
- betP (cg1016), glycine betaine transporter: weak evidence
- ssuA (cg1380), aliphatic sulfonate binding protein: weak evidence
- cg2156: weak evidence
- cg1881, iron-dependent peroxidase, protein: weak evidence
- cg1215, nicotinate-nucleotide pyrophosphorylase: weak evidence

Targets with both effects (2):
- pckG (cg3169), phosphoenolpyruvate carboxykinase: strong evidence
- porB (cg1109), anion-specific porin precursor: weak evidence

Regulator gene: cg2831
